Relations of Homo sapiens MAB21L1 in Comparative Toxicogenomics Database, through Pathway Commons
Pathway Commons computed the links between genes from records about chemicals. Many just mean that two genes share a chemical or a treatment in the cited papers.

MAB21L1 has its expression controlled by INS [PMID 28628672]; NOG [PMID 27188386].
MAB21L1 is affected by 3-isobutyl-1-methyl-7H-xanthine [PMID 28628672]; 4,4'-sulfonyldiphenol [PMID 28628672]; CGP 52608 [PMID 28238834]; all-trans-retinoic acid [PMID 21934132]; arsenite(3-) [PMID 23974009]; benzo[a]pyrene [PMID 27901495]; bis(2-ethylhexyl) phthalate [PMID 31163220]; bisphenol A [PMID 25181051, 27685785, 30951980]; dexamethasone [PMID 28628672]; dorsomorphin [PMID 27188386]; indometacin [PMID 28628672]; sodium arsenite [PMID 28589171]; tert-butyl hydroperoxide [PMID 15336504]; valproic acid [PMID 15901671, 23179753, 27188386, 28001369]; vorinostat [PMID 27188386].
MAB21L1 is in a complex with RORA.